Reaction class: S0-S2a:*-C1a:C8y-C8y
KEGG reaction class RC02277 (atom-type changes at the reaction centre, the different atoms and the matched atoms)

Substrate-product pairs:
  6-Mercaptopurine / 6-Methylmercaptopurine
  6-Thioguanosine monophosphate / 6-Methylthioguanosine monophosphate

Reactions:
  6-Mercaptopurine + S-Adenosyl-L-methionine <=> 6-Methylmercaptopurine + S-Adenosyl-L-homocysteine (R08236)
  6-Thioguanosine monophosphate + S-Adenosyl-L-methionine <=> 6-Methylthioguanosine monophosphate + S-Adenosyl-L-homocysteine (R08246)
